NDP-aldose (cpd11898) in ModelSEED biochemistry

formula C5H7O9P2R3, charge -2, mass 454.0; SMILES *OP(=O)([O-])OP(=O)([O-])OC[C@H]1O[C@@H](*)[C@H](*)[C@@H]1O

Synonyms: a nucleotide diphosphate-aldose; an NDP-aldose

KEGG C01599; MetaCyc CPD-8586

Formed in:
- NDP + beta-L-Aldose 1-phosphate <=> Phosphate + H+ + NDP-aldose (rxn06323, EC 2.7.7.37)
- Alpha-D-aldose-1-phosphates + Nucleoside-Diphosphates <=> Phosphate + H+ + NDP-aldose (rxn17709, EC 2.7.7.37)